OR2T5 (Homo sapiens): relations recorded in Comparative Toxicogenomics Database
Pathway Commons computed the links between genes from records about chemicals. Many just mean that two genes share a chemical or a treatment in the cited papers.

OR2T5 is affected by 2-palmitoylglycerol [PMID 37199045]; CGP 52608 [PMID 28238834]; copper(II) sulfate [PMID 19549813].
OR2T5 is in a complex with RORA.